Type: complex
Organism: Homo sapiens

Curated causal relations that act on it:
1. CTTN (Src substrate cortactin) up-regulates the activity of [this complex] by binding.
  Evidence (PMID 11231575; Homo sapiens): Cortactin binds directly to the [this complex] complex and activates it to promote nucleation of actin filaments.
2. DNM1L (Dynamin-1-like protein) up-regulates the activity of [this complex] by binding.
  Evidence (PMID 31063459; Mus musculus, podocyte): Importantly, we found that crosstalk between phosphorylated Drp1S600 (p-Drp1S600) and the actin-binding protein com- plex [this complex] is a required step in mitochondrial Drp1 recruitment and mitochondrial fission under HG conditions.
3. JMY (Junction-mediating and -regulatory protein) up-regulates the activity of [this complex] by binding.
  Evidence (PMID 20498093; Homo sapiens, HeLa cell): Members of the Wiskott-Aldrich syndrome protein (WASP) family, which includes WASP, N-WASP, WAVE (1–3), WHAMM, JMY, and WASH, control actin cytoskeletal dynamics throughout biology. They act in large part by regulating the actin nucleating activity of the ubiquitous [this complex] complex. WASP proteins stimulate [this complex] complex using a conserved C-terminal VCA (Verprolin homologous, central hydrophobic, and acidic) region. They contain distinct N-terminal elements, which facilitate integration into unique macromolecular complexes.
4. WAS (Actin nucleation-promoting factor WAS) up-regulates the activity of [this complex] by binding.
  Evidence (PMID 20498093; Homo sapiens, HeLa cell): Members of the Wiskott-Aldrich syndrome protein (WASP) family, which includes WASP, N-WASP, WAVE (1–3), WHAMM, JMY, and WASH, control actin cytoskeletal dynamics throughout biology. They act in large part by regulating the actin nucleating activity of the ubiquitous [this complex] complex. WASP proteins stimulate [this complex] complex using a conserved C-terminal VCA (Verprolin homologous, central hydrophobic, and acidic) region. They contain distinct N-terminal elements, which facilitate integration into unique macromolecular complexes.
5. WASH complex (complex: WASHC1, WASHC5, WASHC4, WASHC3, WASHC2C) up-regulates the activity of [this complex] by binding.
  Evidence (PMID 20498093; Homo sapiens, HeLa cell): Members of the Wiskott-Aldrich syndrome protein (WASP) family, which includes WASP, N-WASP, WAVE (1–3), WHAMM, JMY, and WASH, control actin cytoskeletal dynamics throughout biology. They act in large part by regulating the actin nucleating activity of the ubiquitous [this complex] complex. WASP proteins stimulate [this complex] complex using a conserved C-terminal VCA (Verprolin homologous, central hydrophobic, and acidic) region. They contain distinct N-terminal elements, which facilitate integration into unique macromolecular complexes.
6. WASL (Actin nucleation-promoting factor WASL) up-regulates the activity of [this complex] by binding.
  Evidence (PMID 20498093; Homo sapiens, HeLa cell): Members of the Wiskott-Aldrich syndrome protein (WASP) family, which includes WASP, N-WASP, WAVE (1–3), WHAMM, JMY, and WASH, control actin cytoskeletal dynamics throughout biology. They act in large part by regulating the actin nucleating activity of the ubiquitous [this complex] complex. WASP proteins stimulate [this complex] complex using a conserved C-terminal VCA (Verprolin homologous, central hydrophobic, and acidic) region. They contain distinct N-terminal elements, which facilitate integration into unique macromolecular complexes.
7. WAVE complex (complex: CYFIP1, ABI1, BRK1, NCKAP1, WASF2) up-regulates the activity of [this complex] by binding.
  Evidence (PMID 27871158; Homo sapiens, blood platelet): Cdc42 can induce [this complex]-mediated filopodia formation through the activation of WASp (Wiskott-Aldrich syndrome proteins) and neuronal N-WASp (Rohatgi et al., 1999). Similarly, Rac1-enhanced lamellipodia formation is related to [this complex] activation by the WAVE (WASP-family verprolin-homologous) complex
8. WHAMM (WASP homolog-associated protein with actin, membranes and microtubules) up-regulates the activity of [this complex] by binding.
  Evidence (PMID 20498093; Homo sapiens, HeLa cell): Members of the Wiskott-Aldrich syndrome protein (WASP) family, which includes WASP, N-WASP, WAVE (1–3), WHAMM, JMY, and WASH, control actin cytoskeletal dynamics throughout biology. They act in large part by regulating the actin nucleating activity of the ubiquitous [this complex] complex. WASP proteins stimulate [this complex] complex using a conserved C-terminal VCA (Verprolin homologous, central hydrophobic, and acidic) region. They contain distinct N-terminal elements, which facilitate integration into unique macromolecular complexes.
9. WRC complex (complex: CYFIP1, ABI1, BRK1, WASF1, NCKAP1) up-regulates the activity of [this complex] by binding.
  Evidence (PMID 20332100; Homo sapiens): The activated WAVE complex at the leading edge of lamellipodia promotes actin polymerization at the plasma membrane by activating the [this complex] complex
10. NHS (Actin remodeling regulator NHS) up-regulates the activity of [this complex] by relocalization.
  Evidence (PMID 20332100; Homo sapiens): NHS knockdown also resulted in the mislocalization of the [this complex] complex and disruption of the actin cytoskeleton. in the absence of NHS, [this complex] localization and F-actin distribution are disrupted, suggesting that [this complex] actin-nucleation activity is mediated, in part, by NHS providing an additional functional link between NHS and actin.
11. ACTR2 (Actin-related protein 2) is a component of [this complex].
  Evidence (PMID 12479800; Homo sapiens): The subunits in mammalian cells are named Arp3, Arp2, p41-Arc, p34-Arc, p21-Arc, p20-Arc and p16-Arc
12. ACTR3 (Actin-related protein 3) is a component of [this complex].
  Evidence (PMID 12479800; Homo sapiens): The subunits in mammalian cells are named Arp3, Arp2, p41-Arc, p34-Arc, p21-Arc, p20-Arc and p16-Arc
13. ARPC1A (Actin-related protein 2/3 complex subunit 1A) is a component of [this complex].
  Evidence (PMID 12479800; Homo sapiens): The subunits in mammalian cells are named Arp3, Arp2, p41-Arc, p34-Arc, p21-Arc, p20-Arc and p16-Arc
14. ARPC2 (Actin-related protein 2/3 complex subunit 2) is a component of [this complex].
  Evidence (PMID 12479800; Homo sapiens): The subunits in mammalian cells are named Arp3, Arp2, p41-Arc, p34-Arc, p21-Arc, p20-Arc and p16-Arc
15. ARPC3 (Actin-related protein 2/3 complex subunit 3) is a component of [this complex].
  Evidence (PMID 12479800; Homo sapiens): The subunits in mammalian cells are named Arp3, Arp2, p41-Arc, p34-Arc, p21-Arc, p20-Arc and p16-Arc
16. ARPC4 (Actin-related protein 2/3 complex subunit 4) is a component of [this complex].
  Evidence (PMID 12479800; Homo sapiens): The subunits in mammalian cells are named Arp3, Arp2, p41-Arc, p34-Arc, p21-Arc, p20-Arc and p16-Arc
17. ARPC5 (Actin-related protein 2/3 complex subunit 5) is a component of [this complex].
  Evidence (PMID 12479800; Homo sapiens): The subunits in mammalian cells are named Arp3, Arp2, p41-Arc, p34-Arc, p21-Arc, p20-Arc and p16-Arc

Regulated entity: ARP2/3
Identifier: SIGNOR-C146
Members: ARPC2, ARPC3, ARPC5, ARPC4, ACTR3, ACTR2, ARPC1A